Organism: Homo sapiens

Regulation collected from pathway and interaction resources:
- CLASP2 (CLIP-associating protein 2) activates [this gene product] [HINT, IntAct, LMPID, SIGNOR; PMID 19632184, 23001180, 26496610, 33961781, 35271311, 19638411]
- CLASP1 (CLIP-associating protein 1) activates [this gene product] [HINT, HPRD, SIGNOR, Wang; PMID 15631994, 23001180, 26496610, 35271311]
- SRC (Proto-oncogene tyrosine-protein kinase Src) inhibits [this gene product] [PhosphoSite, RLIMS-P, SIGNOR, Sparser; PMID 31505167, 32469452, 27698945, 32139394]
- MAP3K5 (Mitogen-activated protein kinase kinase kinase 5) acts on [this gene product] [PhosphoSite, REACH, RLIMS-P, Sparser; PMID 27721984, 28039481, 29228685]
- GSK3B (Glycogen synthase kinase-3 beta) acts on [this gene product] [PhosphoSite; PMID 24930764, 30250248]
- PIK3R4 (Phosphoinositide 3-kinase regulatory subunit 4) acts on [this gene product] [HINT, HPRD, PhosphoPoint; PMID 12388762, 12686597]
- CEP43 (Centrosomal protein 43) activates [this gene product] [SIGNOR, Wang; PMID 16314388]
- CSNK1D (Casein kinase I isoform delta) activates [this gene product] [SIGNOR, Wang; PMID 22123863]
- AR (Androgen receptor) regulates transcription of [this gene product] [HTRIdb; PMID 20610535]
- Transcription factors without a cited paper, each regulates transcription of [this gene product]: E2F4 [PAZAR, RegNetwork, TRED, DoRothEA confidence A]; MYC [JASPAR, RegNetwork, TRED, DoRothEA confidence C]
- hsa-miR-10b-5p targets the mRNA of [this gene product] [miRTarBase; PMID 21562367]
- hsa-miR-526b* targets the mRNA of [this gene product] [miRTarBase; PMID 35198024]
- hsa-miR-92a-3p targets the mRNA of [this gene product] [miRTarBase; PMID 23622248]
- Phosphorylation at Ser40 by MAP3K5 [PhosphoSite, RLIMS-P, Sparser; PMID 28039481]
- Phosphorylation at Thr154 by MAP3K5 [PhosphoSite, RLIMS-P, Sparser; PMID 27721984, 28039481]
- Phosphorylation at Ser155 by GSK3B [PhosphoSite]
- Phosphorylation at Ser156 by GSK3B [PhosphoSite]
- Phosphorylation at Thr206 by MAP3K5 [PhosphoSite, REACH, RLIMS-P, Sparser; PMID 27721984, 28039481, 29228685]
- Phosphorylation at Tyr247 by SRC [PhosphoSite, RLIMS-P, SIGNOR, Sparser; PMID 27698945, 32139394]
- Binding partners, no direction known: ACTR1A [HINT, Wang; PMID 26496610, 35271311]; AKAP9 [HINT, Wang; PMID 33961781, 35271311]; APC [BioGRID, HINT, HPRD, InnateDB, IntAct, LMPID, Lit-BM-17, SPIKE; PMID 12388762, 10773885, 11470413, 11943150, 19632184, 23001180, 26496610, 35271311, 7606712, 11533658, 15616574, 17145710]; APC2 [HPRD, MPPI; PMID 10644998]; APP [HINT, Lit-BM-17; PMID 20205790, 21832049]; AURKB [DIP, IntAct, Lit-BM-17; PMID 18477699]; CDK5RAP2 [HINT, Lit-BM-17, Wang; PMID 26496610, 35271311, 35709258, 21988832]; CEP135 [HINT, Wang; PMID 26638075, 35271311]; CLIP1 [DIP, HINT, IntAct, SPIKE; PMID 17563362, 17828277, 24997520, 16455083, 35271311]; DCTN1 [DIP, HINT, HPRD, IntAct, LMPID, Wang; PMID 17828277, 24997520, 16109370, 16949363, 22119847, 26496610, 35271311, 12388762, 16148041]; DCTN2 [HINT, Wang; PMID 26496610, 35271311]; DSP [IntAct, Lit-BM-17; PMID 25225338]; DST [HINT, IntAct, LMPID, Lit-BM-17; PMID 19632184, 22696216, 26496610, 33961781, 35271311, 26186194]; DYNC1H1 [HINT, Wang; PMID 26496610, 35271311]; GAS2L2 [HINT, HuRI, IntAct; PMID 33961781, 32296183]; KIF2C [HINT, IntAct, LMPID; PMID 19543227, 19632184, 23001180, 26496610, 35271311]; KNSTRN [HINT, HuRI, IntAct; PMID 26496610, 35271311, 32296183]; LMO2 [HuRI, IntAct; PMID 25416956]; [this gene product] [HINT, HuRI, IntAct; PMID 15616574, 15699215, 16949363, 17889670, 19632184, 23001180, 25416956, 27107012, 31515488, 32296183]; MAPRE2 [HINT, HuRI, IntAct; PMID 30217970, 33961781, 35271311, 25416956, 32296183]; MAPRE3 [HINT, HuRI, IntAct; PMID 22119847, 23001180, 29997244, 30217970, 33961781, 35271311, 25416956, 27107012, 31515488, 32296183, 32814053]; MARCHF7 [HINT, HuRI, IntAct; PMID 35271311, 32296183]; MTUS2 [HINT, IntAct; PMID 19543227, 23001180, 23595990]; OFD1 [HINT, Wang; PMID 26496610, 26638075]; PCM1 [HINT, Wang; PMID 26496610, 35271311]; PCNT [HINT, Wang; PMID 26496610, 35271311]; PDE4DIP [HINT, IntAct; PMID 26496610, 35271311, 25416956, 31515488]; POLE2 [HuRI, IntAct; PMID 25416956, 32296183]; PQBP1 [HuRI, IntAct; PMID 25416956, 32296183]; PRKACA [HINT, Wang; PMID 26496610, 35271311]
- Binding partners, no direction known: PRKAR2B [HINT, Wang; PMID 33961781, 35271311]; PSMA1 [HuRI, IntAct; PMID 25416956, 32296183]; STIM1 [BioGRID, HINT, LMPID; PMID 23698468, 19632184, 35271311]; TROAP [HINT, HuRI, IntAct; PMID 33961781, 25416956, 32296183]; TUBB [BioGRID, HINT, Wang; PMID 23128140, 16455083]

Intercellular roles and location: intracellular

Target: MAPRE1
Identifier: Q15691
Protein name: Microtubule-associated protein RP/EB family member 1